MNXR154867: Biomass: carbohydrates (storage and misc.)

Reaction: 500 Biomass metabolite: glycogen and carbohydrates = 2191 1,4-alpha-D-glucan + 438.2 Glycogen
Not balanced or not checked.

The same reaction in each source database:
- BiGG BIOMASS_CARB (Biomass: carbohydrates (storage and misc.)): Biomass metabolite: glycogen and carbohydrates = 4.382 1,4-alpha-D-glucan + 0.8764 Glycogen C6H10O5
